One subsystem of OptFlux repository model Nmb_iTM560, a genome-scale metabolic model of an organism that the file does not name: 1 reaction and 1 gene.
The model file names no subsystems; reactions are grouped by the subsystem or pathway that their identifiers have in BiGG, VMH, KEGG or MetaCyc, so a group may be only a fragment of its pathway.

1. Aconitate isomerase (spontaneous), EC 5.3.3.7
   Trans-Aconitate <=> Cis-Aconitate  (cytosol)
   Genes: Sgene

Subsystem: Alternate Carbon